Erythrosine
Homo sapiens, Comparative Toxicogenomics Database, MeSH D004923

Erythrosine results in decreased activity of protein:
- ABCB1, CYP3A4, UGT1A6, UGT2B7 (PMID 20041016)
- HPGDS (PMID 25603235)
- IYD (PMID 24012475)

Erythrosine results in increased expression of protein:
- CCND1 (PMID 8927716)
- TSHB (PMID 2447681)

Erythrosine results in increased activity of protein:
- CDK2 (PMID 8927716)
- TP53 (PMID 9168006)

Erythrosine results in decreased expression of mRNA:
- FEN1, REV1 (PMID 28893156)

Erythrosine binds to protein:
- CD40LG (PMID 23456742)

Interactions in context:
- Erythrosine inhibits the reaction [CD40 protein binds to CD40LG protein] (PMID 21219880)
- Erythrosine inhibits the reaction [EGF protein binds to EGFR protein] (PMID 21219880)
- Erythrosine inhibits the reaction [GSTP1 protein results in increased metabolism of 1-chloro-2,4-dinitrobenzene-glutathione conjugate] (PMID 23769903)
- Erythrosine inhibits the reaction [TNF protein results in increased phosphorylation of MAPK8 protein] (PMID 21219880)
- Erythrosine inhibits the reaction [SLC10A1 protein results in increased uptake of Dehydroepiandrosterone Sulfate] (PMID 34079822)
- Erythrosine inhibits the reaction [SLC10A1 protein results in increased uptake of Taurocholic Acid] (PMID 34079822)
- Erythrosine inhibits the reaction [SLC10A1 protein results in increased uptake of Taurolithocholic Acid] (PMID 34079822)
- Erythrosine inhibits the reaction [SLC10A2 protein results in increased uptake of Taurocholic Acid] (PMID 34079822)
- Erythrosine inhibits the reaction [SLC10A2 protein results in increased uptake of Taurolithocholic Acid] (PMID 34079822)
- Erythrosine inhibits the reaction [SLC10A6 protein results in increased uptake of Dehydroepiandrosterone Sulfate] (PMID 34079822)
- Erythrosine inhibits the reaction [SLC10A6 protein results in increased uptake of Taurolithocholic Acid] (PMID 34079822)
- Erythrosine inhibits the reaction [TNF protein binds to TNFRSF1A protein] (PMID 21219880)
- Erythrosine inhibits the reaction [TNFRSF11A protein binds to TNFSF11 protein] (PMID 21219880)
- Erythrosine inhibits the reaction [TNFSF13B protein binds to TNFRSF13C protein] (PMID 21219880)
- Erythrosine inhibits the reaction [TNFRSF4 protein binds to TNFSF4 protein] (PMID 21219880)
- Erythrosine inhibits the reaction [TNFRSF9 protein binds to TNFSF9 protein] (PMID 21219880)

Effects on cell and tissue processes:
- Erythrosine results in increased micronucleus organization, in Hep G2 Cells (PMID 22847138)
- Erythrosine results in increased negative regulation of cell division, in Blood Cells (PMID 20667460)
